RHEA:43284: 1-octadecanoyl-2-(9Z-octadecenoyl)-sn-glycero-3-phosphate + H2O = 1-octadecanoyl-2-(9Z-octadecenoyl)-sn-glycerol + phosphate

Participants:
- 1-octadecanoyl-2-(9Z-octadecenoyl)-sn-glycero-3-phosphate [1-stearoyl-2-oleoyl-sn-glycero-3-phosphate(2−)]: CHEBI:74560; formula C39H73O8P, charge -2; SMILES CCCCCCCC/C=C\CCCCCCCC(=O)O[C@H](COC(=O)CCCCCCCCCCCCCCCCC)COP(=O)([O-])[O-]
- H2O [water]: CHEBI:15377; formula H2O, charge 0; SMILES O
- 1-octadecanoyl-2-(9Z-octadecenoyl)-sn-glycerol [1-octadecanoyl-2-[(9Z)-octadecenoyl]-sn-glycerol]: CHEBI:75468; formula C39H74O5, charge 0; SMILES CCCCCCCC/C=C\CCCCCCCC(=O)O[C@@H](CO)COC(=O)CCCCCCCCCCCCCCCCC
- phosphate [hydrogenphosphate]: CHEBI:43474; formula HO4P, charge -2; SMILES O=P([O-])([O-])O
Reaction SMILES (left to right): CCCCCCCC/C=C\CCCCCCCC(=O)O[C@H](COC(=O)CCCCCCCCCCCCCCCCC)COP(=O)([O-])[O-].[H]O[H]>>CCCCCCCC/C=C\CCCCCCCC(=O)O[C@@H](CO)COC(=O)CCCCCCCCCCCCCCCCC.O=P([O-])([O-])O
Status: approved, chemically balanced.
Gene Ontology function: GO:0008195 phosphatidate phosphatase activity
Specific form of: a 1,2-diacyl-sn-glycero-3-phosphate + H2O = a 1,2-diacyl-sn-glycerol + phosphate (RHEA:27429)

Enzymes curated in Swiss-Prot (2 proteins, 2 organisms):
- Homo sapiens (Human): LPIN1, Phosphatidate phosphatase LPIN1 (Q14693; physiological direction left-to-right; experimental; PMID:20231281)
- Mus musculus (Mouse): Lpin1, Phosphatidate phosphatase LPIN1 (Q91ZP3; physiological direction left-to-right; by similarity)

Literature: PMID:20231281
